alanyl-4-methoxy-2-naphthylamide
Rattus norvegicus, Comparative Toxicogenomics Database, MeSH C115761

Interactions in context:
- ANPEP protein results in increased metabolism of alanyl-4-methoxy-2-naphthylamide (PMID 11732752)
